2-methyl-1,2-propanediol (cpd35640) in ModelSEED biochemistry

formula C4H10O2, charge 0, mass 90.122; SMILES CC(C)(O)CO; InChIKey BTVWZWFKMIUSGS-UHFFFAOYSA-N

Synonyms: 2-methylpropane-1,2-diol; Isobutene glycol; isobutylene glycol

MetaCyc CPD-19013; ChEBI 131845

Formed in:
- NADPH + O2 + H+ + 2-methyl-2-propanol => H2O + NADP + 2-methyl-1,2-propanediol (rxn41062, EC 1.14.13.229)
- H2O + 1,2-epoxy-2-methylpropane <=> 2-methyl-1,2-propanediol (rxn48384)
Consumed in:
- NAD + 2-methyl-1,2-propanediol <=> NADH + H+ + 2-hydroxy-2-methylpropanal (rxn43568, EC 1.1.1.400)